Formate dehydrogenase-O major subunit (fdoG, b3894, UniProt P32176); also called Aerobic formate dehydrogenase major subunit, FDH-Z subunit alpha, Formate dehydrogenase-O subunit alpha

Organism: Escherichia coli K-12 MG1655
EC: 1.17.1.9
Location: Periplasm (Potential)
General function: Involved in formate dehydrogenase (NAD+) activity
Specific function: Allows to use formate as major electron donor during aerobic respiration. Subunit alpha possibly forms the active site

Reactions:
Formic acid + menaquinone-8 + Electron + Hydrogen ion => Carbon dioxide + Hydrogen ion + Menaquinol 8

Pathways:
N-oxide electron transfer (PW001889); dimethyl sulfoxide electron transfer (PW001892); Glyoxylate and dicarboxylate metabolism (ec00630); Metabolic pathways (eco01100); Methane metabolism (ec00680); Microbial metabolism in diverse environments (ec01120)

Metabolites:
Carbon dioxide; Formic acid; Hydrogen ion; Menaquinol 8; NAD; NADH; Ubiquinol-8; Ubiquinone-8

Gene Ontology:
Component: cell part; cytoplasm; intracellular part
Function: binding; catalytic activity; cation binding; electron carrier activity; formate dehydrogenase activity; ion binding; metal ion binding; molybdenum ion binding; oxidoreductase activity; oxidoreductase activity, acting on the aldehyde or oxo group of donors; oxidoreductase activity, acting on the aldehyde or oxo group of donors, NAD or NADP as acceptor; transition metal ion binding
Process: cellular metabolic process; cellular respiration; energy derivation by oxidation of organic compounds; generation of precursor metabolites and energy; metabolic process; oxidation reduction

References:
PMID 8522521, PMID 9278503, PMID 16738553, PMID 8346018, PMID 17218314